Category: Familial Thrombotic Thrombocytopenic Purpura
Organism: Homo sapiens
Source: DisGeNet, disease

Members (4):
1. ADAMTS13, F3, TFPI, THBD